bile acid 7β-dehydroxylation

Organisms with evidence: [Clostridium] scindens, [Clostridium] scindens ATCC 35704, Eggerthella lenta DSM 2243
Source: MetaCyc
The source copy stores no step order; order and directions below are inferred from shared metabolites.

Reaction steps:
1. ATP + ursodeoxycholate + coenzyme A => AMP + diphosphate + ursodeoxycholoyl-CoA (EC 6.2.1.7; RXN-21342)
   enzyme: ursodeoxycholate-CoA ligase [Clostridium scindens], encoded by baiB (P19409)
2. ursodeoxycholoyl-CoA + NAD+ => 7β-hydroxy-3-oxochol-24-oyl-CoA + NADH + H+ (EC 1.1.1.395; RXN-21343)
   enzyme: ursodeoxycholoyl-CoA 3-dehydrogenase [Clostridium scindens], encoded by baiA3 (P07914)
3. 7β-hydroxy-3-oxochol-24-oyl-CoA + NAD+ => 7β-hydroxy-3-oxochol-4-en-24-oyl-CoA + NADH + H+ (EC 1.3.1.116; RXN-17416)
   enzyme: 7β-dihydroxy-3-oxo-5β-cholanoyl-CoA 4-oxidoreductase [Clostridium scindens], encoded by baiH (P32370); cofactors: Cu2+, FMN, FAD
4. 7β-hydroxy-3-oxochol-4-en-24-oyl-CoA + cholate => 7beta-hydroxy-3-oxochol-4-enate + choloyl-CoA (EC 2.8.3.25; RXN-21344)
   enzyme: bile acid coenzyme A transferase [[Clostridium] scindens ATCC 35704], encoded by baiF
5. 7beta-hydroxy-3-oxochol-4-enate => 3-oxochol-4,6-dienoate + H2O (EC 4.2.1.M3; RXN-17419)
   enzyme: 7beta-hydroxy-3-oxochol-4-en-24-oyl-CoA 7beta-dehydratase [Clostridium scindens], encoded by baiI (P32371)
6. 3-oxochol-4,6-dienoate + NADH + H+ => 3-oxochol-4-en-24-oate + NAD+ (EC 1.3.1.114; RXN-21340)
   enzyme: 3-oxochol-4,6-dienoate 6-reductase [Clostridium scindens], encoded by baiN (CLOSCI_00523)
7. 3-oxochol-4-en-24-oate + NADH + H+ => 3-dehydrolithocholate + NAD+ (EC 1.3.1.114; RXN-21341)
   enzyme: 3-oxochol-4-enoate 4-reductase [Clostridium scindens], encoded by baiN (CLOSCI_00523)
8. 3-dehydrolithocholate + NADH + H+ <=> lithocholate + NAD+ (EC 1.1.1.52; 1.1.1.52-RXN)
   enzyme: lithocholate 3α-dehydrogenase [Eggerthella lenta DSM 2243], encoded by Elen_0690
   enzyme: 3-dehydrolithocholate reductase [[Clostridium] scindens ATCC 35704], encoded by baiO (B0NAQ3)

Genes (8): baiB, baiA3, baiH, baiF, baiI, baiN, Elen_0690, baiO

Identifier: PWY-8134
Synonyms: bile acid 7β-dehydroxylation; ursodeoxycholate 7-dehydroxylation
Pathway class: Bile Acid Degradation
Expected taxonomic range: Bacteria
